slc26
Organism: Homo sapiens
Source: Surfaceome, functional category of intercellular communication
Parent category: transporter

Members (8):
- SLC26A1, SLC26A2, SLC26A3, SLC26A4, SLC26A5, SLC26A6, SLC26A8, SLC26A9